RAD18-UBE2B (RAD18-UBE2B UBIQUITILATION COMPLEX)
Signalling relations curated in SPIKE. Organism: Homo sapiens.
UBIQUITILATION OF PCNA

Complex with members: UBE2B, RAD18
Upstream: RPA activates (+) RAD18-UBE2B by physical interaction, acting on RAD18 [Davies 2008, PMID 18342608]
Downstream: RAD18-UBE2B activates (+) TP53BP1 by ubiquitination [Watanabe 2009, PMID 19228710]
Downstream: RAD18-UBE2B activates (+) PCNA by ubiquitination [Takata 2009, PMID 19622405] [Geng 2010, PMID 20937699] [Ulrich 2000, PMID 10880451]